PI3K-Akt pathway negatively regulates LPS signaling and gene expression in mouse macrophages by inhibiting the activation of MAPKs
Genetic Analysis of the Role of the PI3K-Akt Pathway in Lipopolysaccharide-Induced Cytokine and Tissue Factor Gene Expression in Monocytes/Macrophages. James P. Luyendyk, et al. J Immunol. ;180(6):4218-4226. PMC2834303, FIGURE 9

The PI3K-Akt pathway negatively regulates LPS signaling and gene expression in mouse macrophages by inhibiting the activation of MAPKs. Deleting the p85α regulatory subunit reduces PI3K activity and Akt phosphorylation, which increases LPS activation of the MAPKs and gene expression. In contrast, a deficiency in PTEN leads to an increase in Akt phosphorylation and a reduction in LPS activation of the MAPKs and gene expression. Changes in the levels of phosphorylated Akt do not alter LPS-induced nuclear translocation of NF-κB.

Candidate Homo sapiens genes, from OCR of the figure and alias matching: PDK1, PTEN, EGR1, ATF2, TNF, TF
